Regulator: CD34 (CD34 molecule)
Species: Homo sapiens
Database: CollecTRI2
Regulator class: candidate transcription cofactor
Content: signed links from curated resources and from text mining of abstracts (ExTRI2); counts in brackets are statements of an increase or a decrease

Activated targets (73):
- ABCB1 (ATP binding cassette subfamily B member 1): ExTRI2 (2 up, 0 down); PMID 8094974, 7694687, 12955471, 7552989
- ATP1B2 (ATPase Na+/K+ transporting subunit beta 2): ExTRI2; PMID 19371356
- BAALC (BAALC binder of MAP3K1 and KLF4): ExTRI2; PMID 20376583, 33453340
- BCL2 (BCL2 apoptosis regulator): ExTRI2 (3 up, 2 down); PMID 17255095, 24692882, 8826891, 9731062, 14724650
- BCRP1 (BCR pseudogene 1): ExTRI2; PMID 21956467
- BMX (BMX non-receptor tyrosine kinase): ExTRI2; PMID 8790141
- CCL23 (C-C motif chemokine ligand 23): ExTRI2; PMID 28418072
- CCN2 (cellular communication network factor 2): ExTRI2; PMID 17170128
- CD109 (CD109 molecule): ExTRI2; PMID 23509816
- CD38 (CD38 molecule): ExTRI2; PMID 36909542
- CD69 (CD69 molecule): ExTRI2; PMID 26477527
- CD83 (CD83 molecule): ExTRI2; PMID 19732821
- CD86 (CD86 molecule): ExTRI2; PMID 19732821
- CDKN1B (cyclin dependent kinase inhibitor 1B): ExTRI2 (2 up, 2 down); PMID 14616978, 23250986, 26527384
- COPS5 (COP9 signalosome subunit 5): ExTRI2; PMID 37526438
- CSF3R (colony stimulating factor 3 receptor): ExTRI2; PMID 16980411
- CXCR4 (C-X-C motif chemokine receptor 4): ExTRI2 (5 up, 0 down); PMID 31018749, 19113880, 18562079, 11912255, 21309736, 15182586
- DCTN6 (dynactin subunit 6): ExTRI2 (2 up, 1 down); PMID 14616978, 23250986, 26527384
- DLX4 (distal-less homeobox 4): ExTRI2; PMID 11069021
- DMD (dystrophin): ExTRI2; PMID 12376567
- DNMT3B (DNA methyltransferase 3 beta): ExTRI2; PMID 15533817
- EPHB4 (EPH receptor B4): ExTRI2; PMID 12051776
- EPOR (erythropoietin receptor): ExTRI2 (2 up, 0 down); PMID 1370638, 11999556
- FAS (Fas cell surface death receptor): ExTRI2 (2 up, 0 down); PMID 9792306, 12135676, 9186542
- FCGR2A (Fc gamma receptor IIa): ExTRI2 (2 up, 0 down); PMID 19372459
- FUT4 (fucosyltransferase 4): ExTRI2; PMID 7689935
- FZD7 (frizzled class receptor 7): ExTRI2; PMID 28905209
- GATA2 (GATA binding protein 2): ExTRI2 (2 up, 0 down); PMID 19772889, 23028422
- GATA3 (GATA binding protein 3): ExTRI2; PMID 17306601
- GDNF (glial cell derived neurotrophic factor): ExTRI2; PMID 20171195
- GNA15 (G protein subunit alpha 15): ExTRI2; PMID 8683989
- HBB (hemoglobin subunit beta): ExTRI2; PMID 32084259
- HBG1 (hemoglobin subunit gamma 1): ExTRI2 (2 up, 0 down); PMID 16939808, 1691666
- HLX (H2.0 like homeobox): ExTRI2 (3 up, 2 down); PMID 1712647, 1283323
- IL2RA (interleukin 2 receptor subunit alpha): ExTRI2; PMID 26477527
- IL2RB (interleukin 2 receptor subunit beta): ExTRI2; PMID 9808558
- IL33R (interleukin 33 receptor): ExTRI2; PMID 28418072
- IL3RA (interleukin 3 receptor subunit alpha): ExTRI2; PMID 7545455
- IL5 (interleukin 5): ExTRI2; PMID 9731030
- ITGA4 (integrin subunit alpha 4): ExTRI2; PMID 23243277
- ITGAM (integrin subunit alpha M): ExTRI2, GOA; PMID 17261663, 7520173
- ITGB3 (integrin subunit beta 3): ExTRI2; PMID 17983596
- KCTD15 (potassium channel tetramerization domain containing 15): ExTRI2; PMID 34521919
- KDR (kinase insert domain receptor): ExTRI2; PMID 25269667, 17721629
- KIF20A (kinesin family member 20A): ExTRI2; PMID 30182171
- LAMP1 (lysosome associated membrane protein 1): ExTRI2; PMID 22871260
- LRP1 (LDL receptor related protein 1): ExTRI2 (2 up, 0 down); PMID 18228020, 21956467
- MAP2K2 (mitogen-activated protein kinase kinase 2): ExTRI2; PMID 28905209
- MIR1263 (microRNA 1263): ExTRI2; PMID 28298297
- MYC (MYC proto-oncogene, bHLH transcription factor): ExTRI2 (2 up, 0 down); PMID 36458557
- NGF (nerve growth factor): ExTRI2; PMID 12620652
- NKX2-5 (NK2 homeobox 5): ExTRI2; PMID 25171543
- NOTCH3 (notch receptor 3): ExTRI2; PMID 12835726
- NOTCH4 (notch receptor 4): ExTRI2; PMID 12835726
- NTRK1 (neurotrophic receptor tyrosine kinase 1): ExTRI2; PMID 28418072, 12620652
- NUCLEOLIN (nucleolin multifunctional protein): ExTRI2; PMID 17255095
- OSBPL9 (oxysterol binding protein like 9): ExTRI2; PMID 28905209
- PDCD1 (programmed cell death 1): ExTRI2; PMID 34340254
- PECAM1 (platelet and endothelial cell adhesion molecule 1): ExTRI2; PMID 18023523
- PF4 (platelet factor 4): ExTRI2; PMID 34559222
- RAPGEF3 (Rap guanine nucleotide exchange factor 3): ExTRI2; PMID 23702312
- RPS6KA1 (ribosomal protein S6 kinase A1): ExTRI2; PMID 28905209
- SDC2 (syndecan 2): ExTRI2; PMID 34767029
- SMAD2 (SMAD family member 2): ExTRI2; PMID 18945958
- SMAD3 (SMAD family member 3): ExTRI2; PMID 18945958
- TAGLN2 (transgelin 2): ExTRI2; PMID 34150622
- TCF4 (transcription factor 4): ExTRI2; PMID 28905209
- TNFRSF10B (TNF receptor superfamily member 10b): ExTRI2; PMID 24866585
- TNFSF10 (TNF superfamily member 10): ExTRI2; PMID 17432976, 18063697
- TNNT2 (troponin T2, cardiac type): ExTRI2; PMID 25171543
- TP53 (tumor protein p53): ExTRI2; PMID 26123119
- UCP1 (uncoupling protein 1): ExTRI2; PMID 18617684
- VEGFA (vascular endothelial growth factor A): ExTRI2 (2 up, 2 down); PMID 27905554, 22434941, 23840492, 22051188, 36899823, 21163514, 19031129, 19680199 and 3 more

Repressed targets (35):
- AIRE (autoimmune regulator): ExTRI2; PMID 29752312
- BMI1 (BMI1 proto-oncogene, polycomb ring finger): ExTRI2; PMID 9454751
- CAT (catalase): ExTRI2; PMID 31018749
- CCND1 (cyclin D1): ExTRI2; PMID 25196097, 26527384
- CD4 (CD4 molecule): ExTRI2; PMID 14688520
- CD8A (CD8 subunit alpha): ExTRI2 (1 up, 1 down); PMID 14688520
- CD9 (CD9 molecule): ExTRI2 (1 up, 1 down); PMID 28687990, 27004067
- CDKN1A (cyclin dependent kinase inhibitor 1A): ExTRI2; PMID 23250986, 14616978
- EPCAM (epithelial cell adhesion molecule): ExTRI2; PMID 24391845
- HES1 (hes family bHLH transcription factor 1): ExTRI2; PMID 26678889
- HOXA10 (homeobox A10): ExTRI2; PMID 7527557
- HOXB3 (homeobox B3): ExTRI2; PMID 7527557
- ICAM1 (intercellular adhesion molecule 1): ExTRI2; PMID 7679004
- IFNAR1 (interferon alpha and beta receptor subunit 1): ExTRI2; PMID 15287917
- IFNAR2 (interferon alpha and beta receptor subunit 2): ExTRI2; PMID 15287917
- KRT10 (keratin 10): ExTRI2; PMID 27837456
- KRT4 (keratin 4): ExTRI2; PMID 27837456
- KRT5 (keratin 5): ExTRI2; PMID 27837456
- MNX1 (motor neuron and pancreas homeobox 1): ExTRI2 (1 up, 2 down); PMID 1712647, 1283323
- MPO (myeloperoxidase): ExTRI2; PMID 33632209
- MRPS12 (mitochondrial ribosomal protein S12): ExTRI2; PMID 37418282
- NOS2 (nitric oxide synthase 2): ExTRI2; PMID 12470613
- NPM1 (nucleophosmin 1): ExTRI2; PMID 18641025
- OSR1 (odd-skipped related transcription factor 1): ExTRI2; PMID 34519588
- PDGFRB (platelet derived growth factor receptor beta): ExTRI2; PMID 34671682
- PRKCE (protein kinase C epsilon): ExTRI2; PMID 17569788
- SELE (selectin E): ExTRI2; PMID 7679004
- SELL (selectin L): ExTRI2 (1 up, 1 down); PMID 8639430, 9877274
- SLAMF7 (SLAM family member 7): ExTRI2; PMID 34921959
- SOD2 (superoxide dismutase 2): ExTRI2; PMID 31018749
- TCF7 (transcription factor 7): ExTRI2; PMID 22412390
- TG (thyroglobulin): ExTRI2; PMID 29752312
- TNF (tumor necrosis factor): ExTRI2 (0 up, 4 down); PMID 29847668, 8723796, 20385217
- TSHR (thyroid stimulating hormone receptor): ExTRI2; PMID 29752312
- WT1 (WT1 transcription factor): ExTRI2; PMID 12199781

Targets with no sign in the literature, given a positive sign by the database's default rules (48):
- ABL1 (ABL proto-oncogene 1, non-receptor tyrosine kinase): ExTRI2; PMID 32111748
- ADGRG1 (adhesion G protein-coupled receptor G1): ExTRI2; PMID 29225194, 30848055
- ALB (albumin): ExTRI2; PMID 15474486
- APOD (apolipoprotein D): ExTRI2; PMID 17885669
- ATP6AP2 (ATPase H+ transporting accessory protein 2): ExTRI2; PMID 31091531
- AURKA (aurora kinase A): ExTRI2; PMID 23071472
- CA9 (carbonic anhydrase 9): ExTRI2; PMID 19008051
- CCL2 (C-C motif chemokine ligand 2): ExTRI2; PMID 15585374
- CCL3 (C-C motif chemokine ligand 3): ExTRI2; PMID 15585374
- CCNL2 (cyclin L2): ExTRI2; PMID 15790771
- CD44 (CD44 molecule (IN blood group)): ExTRI2; PMID 9310190
- CDCP1 (CUB domain containing protein 1): ExTRI2; PMID 29574172
- CH25H (cholesterol 25-hydroxylase): ExTRI2; PMID 26577244
- CSF1R (colony stimulating factor 1 receptor): ExTRI2; PMID 19628784
- DNTT (DNA nucleotidylexotransferase): ExTRI2; PMID 2957002
- EGFR (epidermal growth factor receptor): ExTRI2; PMID 12679005
- EMCN (endomucin): ExTRI2; PMID 16314436
- F13A1 (coagulation factor XIII A chain): ExTRI2; PMID 16894461
- FANCC (FA complementation group C): ExTRI2; PMID 12809565
- FCER1A (Fc epsilon receptor Ia): ExTRI2; PMID 23534406
- FLT1 (fms related receptor tyrosine kinase 1): ExTRI2; PMID 12605658
- FOLH1 (folate hydrolase 1): ExTRI2; PMID 28002805, 29077706
- HIF1A (hypoxia inducible factor 1 subunit alpha): ExTRI2; PMID 16904480
- HOXB4 (homeobox B4): ExTRI2; PMID 23028422
- HPSE (heparanase): ExTRI2; PMID 15334632
- IARS2 (isoleucyl-tRNA synthetase 2, mitochondrial): ExTRI2; PMID 30832756
- ITGAL (integrin subunit alpha L): ExTRI2; PMID 11399626, 9310190
- MIR27A (microRNA 27a): ExTRI2; PMID 30539837
- MMP7 (matrix metallopeptidase 7): ExTRI2; PMID 12903787
- MMP9 (matrix metallopeptidase 9): ExTRI2; PMID 19052431, 25618297
- PGP (phosphoglycolate phosphatase): ExTRI2; PMID 7948302
- PODXL (podocalyxin like): ExTRI2; PMID 38188285, 15289306, 25887862, 28384052, 11435469, 17311105, 29245936, 35600398 and 5 more
- PODXL2 (podocalyxin like 2): ExTRI2; PMID 34390512
- PROM1 (prominin 1): ExTRI2; PMID 20224439
- PTGS2 (prostaglandin-endoperoxide synthase 2): ExTRI2; PMID 26680798
- RNASE3 (ribonuclease A family member 3): ExTRI2; PMID 17674348
- SOX2 (SRY-box transcription factor 2): ExTRI2; PMID 36835597
- SPI1 (Spi-1 proto-oncogene): ExTRI2; PMID 37526438
- SYK (spleen associated tyrosine kinase): ExTRI2; PMID 19889729
- TEP1 (telomerase associated protein 1): ExTRI2; PMID 10613358, 12133453
- TGFB1 (transforming growth factor beta 1): ExTRI2; PMID 11091687
- THPO (thrombopoietin): ExTRI2; PMID 9371499
- THY1 (Thy-1 cell surface antigen): ExTRI2; PMID 30320623, 9401277, 33149204
- TRBV20OR9-2 (T cell receptor beta variable 20/OR9-2 (non-functional)): ExTRI2; PMID 12176918
- TYMP (thymidine phosphorylase): ExTRI2; PMID 9622071
- VCAM1 (vascular cell adhesion molecule 1): ExTRI2; PMID 17223129
- VCAN (versican): ExTRI2; PMID 23180826
- VEGFC (vascular endothelial growth factor C): ExTRI2; PMID 9684805
